# DPM2-KLK2-NGF complex

Organism: Homo sapiens

## Subunits
Dolichol phosphate-mannose biosynthesis regulatory protein (DPM2, UniProt O94777). Regulates the biosynthesis of dolichol phosphate-mannose. Essential for the ER localization and stable expression of DPM1.
Kallikrein-2 (KLK2, UniProt P20151), EC 3.4.21.35. Glandular kallikreins cleave Met-Lys and Arg-Ser bonds in kininogen to release Lys-bradykinin.
Beta-nerve growth factor (NGF, UniProt P01138). Nerve growth factor is important for the development and maintenance of the sympathetic and sensory nervous systems. Extracellular ligand for the NTRK1 and NGFR receptors, activates cellular signaling cascades through those receptor tyrosine kinase to regulate neuronal proliferation, differentiation and survival. Inhibits metalloproteinase dependent proteolysis of platelet glycoprotein VI (PubMed:20164177).

## Reactions it takes part in
1-phosphatidylinositol 4,5-bisphosphate phosphodiesterase gamma-1 + Lysophosphatidic acid receptor 4 => NGF-NGFR complex + [Tumor necrosis factor receptor superfamily member 16 (NGFR):DPM2-KLK2-NGF complex] + Lysophosphatidic acid receptor 4 + 1-phosphatidylinositol 4,5-bisphosphate phosphodiesterase gamma-1
DPM2-KLK2-NGF complex + Tumor necrosis factor receptor superfamily member 16 (NGFR) => [NGF-NGFR complex:DPM2-KLK2-NGF complex:Tumor necrosis factor receptor superfamily member 16 (NGFR):1-phosphatidylinositol 4,5-bisphosphate phosphodiesterase gamma-1 (PLCG1):Lysophosphatidic acid receptor 4]
Tumor necrosis factor receptor superfamily member 16 (NGFR) + Beta-nerve growth factor + Kallikrein-2 (KLK2) + Dolichol phosphate-mannose biosynthesis regulatory protein (DPM2) => [NGF-NGFR complex:DPM2-KLK2-NGF complex:Tumor necrosis factor receptor superfamily member 16 (NGFR):1-phosphatidylinositol 4,5-bisphosphate phosphodiesterase gamma-1 (PLCG1):Lysophosphatidic acid receptor 4]
DPM2-KLK2-NGF complex + Tumor necrosis factor receptor superfamily member 16 (NGFR) => [DPM2-KLK2-NGF-NGFR complex:DPM2-KLK2-NGF complex:Tumor necrosis factor receptor superfamily member 16 (NGFR):Lysophosphatidic acid receptor 4:1-phosphatidylinositol 4,5-bisphosphate phosphodiesterase gamma-1 (PLCG1)]
DPM2-KLK2-NGF complex => [NGF-NGFR complex:DPM2-KLK2-NGF complex:Tumor necrosis factor receptor superfamily member 16 (NGFR):1-phosphatidylinositol 4,5-bisphosphate phosphodiesterase gamma-1 (PLCG1):Lysophosphatidic acid receptor 4]
1-phosphatidylinositol 4,5-bisphosphate phosphodiesterase gamma-1 (PLCG1) + Lysophosphatidic acid receptor 4 => [NGF-NGFR complex:DPM2-KLK2-NGF complex:Tumor necrosis factor receptor superfamily member 16 (NGFR):1-phosphatidylinositol 4,5-bisphosphate phosphodiesterase gamma-1 (PLCG1):Lysophosphatidic acid receptor 4]
DPM2-KLK2-NGF complex + Tumor necrosis factor receptor superfamily member 16 (NGFR) + 1-phosphatidylinositol 4,5-bisphosphate phosphodiesterase gamma-1 (PLCG1) + Lysophosphatidic acid receptor 4 => [NGF-NGFR complex:DPM2-KLK2-NGF complex:Tumor necrosis factor receptor superfamily member 16 (NGFR):1-phosphatidylinositol 4,5-bisphosphate phosphodiesterase gamma-1 (PLCG1):Lysophosphatidic acid receptor 4]
[NGF-NGFR complex:DPM2-KLK2-NGF complex:Tumor necrosis factor receptor superfamily member 16 (NGFR):1-phosphatidylinositol 4,5-bisphosphate phosphodiesterase gamma-1 (PLCG1):Lysophosphatidic acid receptor 4] + Water => PIP2